MNXR174652: Mg2+-ATPase

Reaction: H(+) [side 1] + 20:0-18:2-PS [side 2] + ADP [side 1] + phosphate [side 1] = 20:0-18:2-PS [side 1] + ATP [side 1] + H2O [side 1]
Mass and charge balanced. Transport between compartments.
Compounds:
- H(+) (MNXM1; mnx:PROTON), H, charge 1, SMILES [H+]
- 20:0-18:2-PS (MNXM32592; chebi:191349), C44H81NO10P, charge -1, SMILES CCCCC/C=C\C/C=C\CCCCCCCC(=O)O[C@H](COC(=O)CCCCCCCCCCCCCCCCCCC)COP(=O)([O-])OC[C@H]([NH3+])C(=O)[O-]
- ADP (MNXM40333; chebi:456216), C10H12N5O10P2, charge -3, SMILES NC1=NC=NC2=C1N=CN2[C@@H]1O[C@H](COP(=O)([O-])OP(=O)([O-])[O-])[C@@H](O)[C@H]1O
- phosphate (MNXM9; chebi:43474), HO4P, charge -2, SMILES [H]OP(=O)([O-])[O-]
- ATP (MNXM3; chebi:30616), C10H12N5O13P3, charge -4, SMILES NC1=NC=NC2=C1N=CN2[C@@H]1O[C@H](COP(=O)([O-])OP(=O)([O-])OP(=O)([O-])[O-])[C@@H](O)[C@H]1O
- H2O (WATER; mnx:WATER), H2O, charge 0, SMILES [H]O[H]
EC numbers: 3.6.3.1 (Transferred entry: 7.6.2.1)

The same reaction in each source database:
- ModelSEED rxn18325 (Mg2+-ATPase; 3.6.3.1-RXN.ce.metaexp.CPD-8397_CPD-8397; ATP phosphohydrolase (phospholipid-flipping); aminophospholipid-transporting ATPase; flippase; phospholipid-translocating ATPase): H2O [inside] + ATP [inside] + 1-20:0-2-18:2-phosphatidylserine [inside] = ADP [inside] + Phosphate [inside] + H+ [inside] + 1-20:0-2-18:2-phosphatidylserine [outside]
